One subsystem of OptFlux repository model iCyn731, a genome-scale metabolic model of an organism that the file does not name: 55 reactions and 28 genes.
The model file names no subsystems; reactions are grouped by the subsystem or pathway that their identifiers have in BiGG, VMH, KEGG or MetaCyc, so a group may be only a fragment of its pathway.

1. ATP:nucleoside-diphosphate phosphatransferase, EC 2.7.4.6
   ATP + UDP <=> ADP + UTP  (cytosol)
   Genes: Cyan7425_3912

2. UTP:ammonia ligase(ADP-forming), EC 6.3.4.2
   NH3 + ATP + UTP => 2 H+ + ADP + Phosphate + CTP  (cytosol)
   Genes: Cyan7425_1387

3. CTP phosphohydrolase, EC 3.6.1.15
   H2O + CTP => H+ + Phosphate + CDP  (cytosol)
   Genes: Cyan7425_4468

4. ATP:CMP phosphotransferase, EC 2.7.4.14
   ATP + CMP <=> ADP + CDP  (cytosol)
   Genes: Cyan7425_3339

5. ATP:nucleoside-diphosphate phosphatransferase, EC 2.7.4.6
   ATP + CDP <=> ADP + CTP  (cytosol)
   Genes: Cyan7425_3912

6. CTP pyrophosphohydrolase, EC 3.6.1.-, 3.6.1.65, 3.6.1.8
   H2O + CTP => H+ + PPi + CMP  (cytosol)
   Genes: Cyan7425_2032

7. CTP aminohydrolase, EC 3.5.4.13
   H2O + H+ + CTP => NH3 + UTP  (cytosol)
   Genes: Cyan7425_5094

8. UTP:ammonia ligase(ADP-forming), EC 6.3.4.2
   H2O + ATP + L-Glutamine + UTP => L-Glutamate + 2 H+ + ADP + Phosphate + CTP  (cytosol)
   Genes: Cyan7425_1387

9. Uridine triphosphate pyrophosphohydrolase, EC 3.6.1.19
   H2O + UTP => H+ + PPi + UMP  (cytosol)
   Genes: Cyan7425_2032

10. ATP:nucleoside-phosphate phosphotransferase, EC 2.7.4.14, 2.7.4.22
   ATP + UMP <=> ADP + UDP  (cytosol)
   Genes: Cyan7425_4636 or Cyan7425_3339

11. 5'-nucleotidase (UMP), EC 3.1.3.5
   H2O + UMP => H+ + Phosphate + Uridine  (cytosol)
   Genes: Cyan7425_1464

12. dUTP:uridine 5'-phosphotransferase, EC 2.7.1.48
   Uridine + dUTP => UMP + dUDP  (cytosol)
   Genes: Cyan7425_4429 or Cyan7425_4433

13. ATP:nucleoside-diphosphate phosphatransferase, EC 2.7.4.6
   ATP + dUDP <=> ADP + dUTP  (cytosol)
   Genes: Cyan7425_3912

14. dUTP nucleotidohydrolase, EC 3.6.1.23
   H2O + dUTP => H+ + PPi + dUMP  (cytosol)
   Genes: Cyan7425_2032

15. 5,10-Methylenetetrahydrofolate:dUMP C-methyltransferase, EC 2.1.1.45
   5-10-Methylenetetrahydrofolate + dUMP => Dihydrofolate + dTMP  (cytosol)
   Genes: Cyan7425_0815

16. 5'-nucleotidase (dTMP), EC 3.1.3.5
   H2O + dTMP => H+ + Phosphate + Thymidine  (cytosol)
   Genes: Cyan7425_1464

17. ATP:dTMP phosphotransferase, EC 2.7.4.9
   ATP + dTMP <=> ADP + dTDP  (cytosol)
   Genes: Cyan7425_0491 or Cyan7425_0992

18. ATP:nucleoside-diphosphate phosphatransferase, EC 2.7.4.6
   ATP + dTDP <=> ADP + TTP  (cytosol)
   Genes: Cyan7425_3912

19. dTTP:cytidine 5'-phosphotransferase, EC 2.7.1.48
   TTP + Cytidine => CMP + dTDP  (cytosol)
   Genes: Cyan7425_4429 or Cyan7425_4433

20. dTTP:uridine 5'-phosphotransferase, EC 2.7.1.48
   TTP + Uridine => UMP + dTDP  (cytosol)
   Genes: Cyan7425_4429 or Cyan7425_4433

21. 5'-nucleotidase (dUMP), EC 3.1.3.5
   H2O + dUMP => H+ + Phosphate + Deoxyuridine  (cytosol)
   Genes: Cyan7425_1464

22. deoxyuridine:orthophosphate 2-deoxy-D-ribosyltransferase, EC 2.4.2.1
   H+ + Phosphate + Deoxyuridine <=> Uracil + deoxyribose-1-phosphate  (cytosol)
   Genes: Cyan7425_0777

23. UMP:pyrophosphate phosphoribosyltransferase, EC 2.4.2.9
   PRPP + Uracil => PPi + UMP  (cytosol)
   Genes: (Cyan7425_4337) or (Cyan7425_1468)

24. Uracil hydro-lyase (adding D-ribose 5-phosphate), EC 4.2.1.70
   ribose-5-phosphate + Uracil => H2O + Pseudouridine 5'-phosphate  (cytosol)
   Genes: Cyan7425_3931 or Cyan7425_4642

25. dUTP:cytidine 5'-phosphotransferase, EC 2.7.1.48
   Cytidine + dUTP => CMP + dUDP  (cytosol)
   Genes: Cyan7425_4429 or Cyan7425_4433

26. dCTP:uridine 5'-phosphotransferase, EC 2.7.1.48
   Uridine + dCTP => UMP + dCDP  (cytosol)
   Genes: Cyan7425_4429 or Cyan7425_4433

27. ATP:CMP phosphotransferase, EC 2.7.4.14
   ATP + dCMP <=> ADP + dCDP  (cytosol)
   Genes: Cyan7425_3339

28. ATP:nucleoside-diphosphate phosphatransferase, EC 2.7.4.6
   ATP + dCDP <=> ADP + dCTP  (cytosol)
   Genes: Cyan7425_3912

29. dCTP nucleotidohydrolase, EC 3.6.1.12
   H2O + dCTP => H+ + PPi + dCMP  (cytosol)
   Genes: Cyan7425_2032

30. 5'-nucleotidase (dCMP), EC 3.1.3.5
   H2O + dCMP => H+ + Phosphate + Deoxycytidine  (cytosol)
   Genes: Cyan7425_1464

31. dCTP:cytidine 5'-phosphotransferase, EC 2.7.1.48
   Cytidine + dCTP => CMP + dCDP  (cytosol)
   Genes: Cyan7425_4429 or Cyan7425_4433

32. dCTP aminohydrolase, EC 3.5.4.13
   H2O + H+ + dCTP => NH3 + dUTP  (cytosol)
   Genes: Cyan7425_5094

33. dGTP:uridine 5'-phosphotransferase, EC 2.7.1.48
   Uridine + dGTP => UMP + dGDP  (cytosol)
   Genes: Cyan7425_4429 or Cyan7425_4433

34. dATP:uridine 5'-phosphotransferase, EC 2.7.1.48
   Uridine + dATP => UMP + dADP  (cytosol)
   Genes: Cyan7425_4429 or Cyan7425_4433

35. ITP:uridine 5'-phosphotransferase, EC 2.7.1.48
   Uridine + ITP => UMP + IDP  (cytosol)
   Genes: Cyan7425_4429 or Cyan7425_4433

36. UTP:uridine 5'-phosphotransferase, EC 2.7.1.48
   UTP + Uridine => UDP + UMP  (cytosol)
   Genes: Cyan7425_4429 or Cyan7425_4433

37. GTP:uridine 5'-phosphotransferase, EC 2.7.1.48
   GTP + Uridine => GDP + UMP  (cytosol)
   Genes: Cyan7425_4429 or Cyan7425_4433

38. ATP:uridine 5'-phosphotransferase, EC 2.7.1.48
   ATP + Uridine => ADP + UMP  (cytosol)
   Genes: Cyan7425_4429 or Cyan7425_4433

39. UTP:cytidine 5'-phosphotransferase, EC 2.7.1.48
   UTP + Cytidine => UDP + CMP  (cytosol)
   Genes: Cyan7425_4429 or Cyan7425_4433

40. 2'-Deoxycytidine diphosphate:oxidized-thioredoxin 2'-oxidoreductase, EC 1.17.4.1
   CDP + trdrd => H2O + dCDP + trdox  (cytosol)

41. TRDR, EC 1.8.1.9
   H+ + NADPH + trdox => NADP + trdrd  (cytosol)

42. 5'-nucleotidase (CMP), EC 3.1.3.5
   H2O + CMP => H+ + Phosphate + Cytidine  (cytosol)
   Genes: Cyan7425_1464

43. dGTP:cytidine 5'-phosphotransferase, EC 2.7.1.48
   Cytidine + dGTP => CMP + dGDP  (cytosol)
   Genes: Cyan7425_4429 or Cyan7425_4433

44. dATP:cytidine 5'-phosphotransferase, EC 2.7.1.48
   Cytidine + dATP => CMP + dADP  (cytosol)
   Genes: Cyan7425_4429 or Cyan7425_4433

45. ITP:cytidine 5'-phosphotransferase, EC 2.7.1.48
   Cytidine + ITP => CMP + IDP  (cytosol)
   Genes: Cyan7425_4429 or Cyan7425_4433

46. GTP:cytidine 5'-phosphotransferase, EC 2.7.1.48
   GTP + Cytidine => GDP + CMP  (cytosol)
   Genes: Cyan7425_4429 or Cyan7425_4433

47. ATP:cytidine 5'-phosphotransferase, EC 2.7.1.48
   ATP + Cytidine => ADP + CMP  (cytosol)
   Genes: Cyan7425_4429 or Cyan7425_4433

48. Carbon-dioxide:L-glutamine amido-ligase (ADP-forming,, EC 6.3.5.5
   H2O + 2 ATP + L-Glutamine + H2CO3 => L-Glutamate + H+ + 2 ADP + Phosphate + Carbamoylphosphate  (cytosol)
   Genes: Cyan7425_1672 and Cyan7425_1942

49. Carbamoyl-phosphate:L-aspartate carbamoyltransferase, EC 2.1.3.2
   L-Aspartate + Carbamoylphosphate => H+ + Phosphate + N-Carbamoyl-L-aspartate  (cytosol)
   Genes: Cyan7425_3762

50. (S)-Dihydroorotate amidohydrolase, EC 3.5.2.3
   H2O + S-Dihydroorotate <=> H+ + N-Carbamoyl-L-aspartate  (cytosol)
   Genes: Cyan7425_1509 or Cyan7425_1662

51. Orotidine-5'-phosphate carboxy-lyase, EC 4.1.1.23
   H+ + Orotidylic acid => CO2 + UMP  (cytosol)
   Genes: Cyan7425_1987

52. Cytosine aminohydrolase, EC 3.5.4.1
   H2O + H+ + Cytosine => NH3 + Uracil  (cytosol)
   Genes: Cyan7425_1816

53. 5-Methylcytosine aminohydrolase, EC 3.5.4.1
   H2O + H+ + 5-Methylcytosine <=> NH3 + Thymine  (cytosol)
   Genes: Cyan7425_1816

54. (S)-Dihydroorotate:oxygen oxidoreductase, EC 1.3.98.1
   O2 + S-Dihydroorotate => H2O2 + Orotate  (cytosol)
   Genes: Cyan7425_4370 or Cyan7425_0825

55. Orotidine-5'-phosphate:pyrophosphate phosphoribosyltransferase, EC 2.4.2.10
   PPi + Orotidylic acid <=> PRPP + Orotate  (cytosol)
   Genes: Cyan7425_0460

Genes: Cyan7425_3912, Cyan7425_4636, Cyan7425_3339, Cyan7425_1464, Cyan7425_4468, Cyan7425_1387, Cyan7425_1672, Cyan7425_1942, Cyan7425_2032, Cyan7425_1987, Cyan7425_4337, Cyan7425_1468, Cyan7425_1816, Cyan7425_3931, Cyan7425_4642, Cyan7425_3762, Cyan7425_4370, Cyan7425_0825, Cyan7425_0460, Cyan7425_1509, Cyan7425_1662, Cyan7425_0491, Cyan7425_0992, Cyan7425_0815, Cyan7425_0777, Cyan7425_4429, Cyan7425_4433, Cyan7425_5094

Subsystem: Pyrimidine metabolism